Pathway: AMP biosynthesis via de novo pathway
Organism: Streptococcus pyogenes serotype M6 (strain ATCC BAA-946 / MGAS10394)

Class: Purine metabolism

Sub-pathway: AMP from IMP
Step 1 of 2: Adenylosuccinate synthetase, gene purA (M6_Spy0183), UniProt Q5XE45, EC 6.3.4.4
  IMP + L-aspartate + GTP = N(6)-(1,2-dicarboxyethyl)-AMP + GDP + phosphate + 2 H(+) [RHEA:15753]
  Cofactors: Mg(2+)
  Location: Cytoplasm
  Function: Plays an important role in the de novo pathway of purine nucleotide biosynthesis. Catalyzes the first committed step in the biosynthesis of AMP from IMP.
  Evidence for the pathway: by sequence model
